Reaction: NAD+ + H2O + 4-Hydroxy-2-nonenal <-> NADH + H+ + 4-Hydroxy-2-nonenoic acid (SABIO-RK)

Homo sapiens: retinal dehydrogenase (EC 1.2.1.36), ALDH1A1 (P00352). Source: Molecular cloning and baculovirus expression of the rabbit corneal aldehyde dehydrogenase (ALDH1A1) cDNA (PMID 12941160).
  - H2O + NAD+ + 4-Hydroxy-2-nonenal => NADH + 4-Hydroxy-2-nonenoic acid; tissue corneal epithelium; rate law Michaelis-Menten; recombinant; pH 8, 25 °C; concentration(4-Hydroxy-2-nonenal) 1e-06 to 0.0001 M, concentration(NAD+) 0.001 M, Km(4-Hydroxy-2-nonenal) 1.79e-05 ± 3.2e-06 M, Vmax 4.243e-06 ± 2.75e-07 mol s^-1 g^-1
Oryctolagus cuniculus: retinal dehydrogenase (EC 1.2.1.36), ALDH1A1 (Q8MI17). Source: Molecular cloning and baculovirus expression of the rabbit corneal aldehyde dehydrogenase (ALDH1A1) cDNA (PMID 12941160).
  - NAD+ + 4-Hydroxy-2-nonenal + H2O => 4-Hydroxy-2-nonenoic acid + NADH; tissue corneal epithelium; rate law Michaelis-Menten; recombinant; pH 8, 25 °C; Vmax 1.882e-06 ± 8.433e-08 mol s^-1 g^-1, concentration(NAD+) 0.001 M, concentration(4-Hydroxy-2-nonenal) 2e-06 to 0.0001 M, Km(4-Hydroxy-2-nonenal) 2.1e-06 ± 4e-07 M
Rattus norvegicus: aldehyde dehydrogenase (NAD+) (EC 1.2.1.3), Aldh2 (P11884).
  - 4-Hydroxy-2-nonenal + H2O + NAD+ => NADH + 4-Hydroxy-2-nonenoic acid + H+; tissue liver; rate law Michaelis-Menten; pH 7.4; concentration(4-Hydroxy-2-nonenal) 1e-05 to 0.001 M, Vmax 5.867e-08 ± 1.967e-08 mol s^-1 g^-1, Km(4-Hydroxy-2-nonenal) 1.43e-05 ± 3.8e-06 M, concentration(NAD+) 0.001 M, Vmax/Km(4-Hydroxy-2-nonenal) 0.00405 ± 0.0008667 l g^-1 s^-1